One subsystem of Pseudomonas aeruginosa PA14 (BioModels MODEL2205090001), a genome-scale metabolic model of Pseudomonas aeruginosa UCBPP-PA14: 2 reactions and 9 genes.
The model assigns no subsystems; reactions are grouped by the KEGG pathway of their KEGG reaction, so a group may be only a fragment of its pathway.

- 2 Acetyl-CoA <=> Acetoacetyl-CoA + CoA in the cytosol. Acetyl-CoA C-acetyltransferase (EC 2.3.1.9, 2.3.1.16), encoded by PA14_63250 or PA14_19430 or PA14_38630 or PA14_26010 or PA14_42090 or PA14_17880 or PA14_31530.
- Acetoacetate + Succinyl-CoA => Acetoacetyl-CoA + Succinate in the cytosol. 3-oxoacid CoA-transferase (Succinyl-CoA: acetoacetate) (EC 2.8.3.5), encoded by PA14_38660 and PA14_38640.

Genes: PA14_63250, PA14_19430, PA14_38630, PA14_26010, PA14_42090, PA14_17880, PA14_31530, PA14_38660, PA14_38640

Subsystem: Synthesis and degradation of ketone bodies